Type: protein
Organism: Homo sapiens

Curated causal relations that act on it:
RANBP2 (E3 SUMO-protein ligase RanBP2) up-regulates the quantity of [this protein] by relocalization.
  Evidence (PMID 20386726; Homo sapiens, HeLa cell): We show that the dynein/dynactin adaptor [this protein] is specifically recruited to the NPC in G2phase through a direct interaction with the NPC componentRanBP2.

Regulated entity: BICD2
Identifier: Q8TD16
Protein name: Protein bicaudal D homolog 2